# AlsR regulon

Organism: Citrobacter koseri ATCC BAA-895
Source: RegPrecise 3
Regulator type: Transcription factor
Regulation mode: repressor
Size: 8 genes in 2 operons
Method: comparative genomics reconstruction; positions are relative to the first gene's start codon

Regulated operons:
Operon CKO_03783-alsR-alsB-alsA-alsC-alsE-alsK
  Sites: GGCCTGTTCTACACACC at -56 (score 4.4); AATGAGTCAGTCAGAAT at -1 (score 4.1)
  CKO_03783: hypothetical protein
  alsR (CKO_03784): Transcriptional regulator of D-allose utilization, RpiR family
  alsB (CKO_03785): D-allose ABC transporter, substrate-binding component
  alsA (CKO_03786): D-allose ABC transporter, ATPase component
  alsC (CKO_03787): D-allose ABC transporter, permease component
  alsE (CKO_03788): D-allulose-6-phosphate 3-epimerase (EC 5.1.3.-)
  alsK (CKO_03789): D-allose kinase (EC 2.7.1.55)
Operon rpiB
  Site: GGTGTGTAGAACAGGCC at -106 (score 4.4)
  rpiB (CKO_03782): D-allose-6-phosphate isomerase (EC 5.3.1.-) / Ribose 5-phosphate isomerase B (EC 5.3.1.6)

Biological process: Allose utilization
Effector: D-allose
Regulator family: RpiR
Regulator locus tag: CKO_03784
Regulog: AlsR - Enterobacteriales
